MNXR106755: acetyl-CoA:propanoate CoA-transferase

Reaction: propanoate (MNXM1094052) + acetyl-CoA (MNXM1104266) = propanoyl-CoA (MNXM1364266) + acetate (MNXM26)
Mass and charge balanced.
Compounds:
- propanoate (MNXM1094052; chebi:17272), C3H5O2, charge -1, SMILES CCC(=O)[O-]
- acetyl-CoA (MNXM1104266; chebi:57288), C23H34N7O17P3S, charge -4, SMILES CC(=O)SCCNC(=O)CCNC(=O)[C@H](O)C(C)(C)COP(=O)([O-])OP(=O)([O-])OC[C@H]1O[C@@H](N2C=NC3=C2N=CN=C3N)[C@H](O)[C@@H]1OP(=O)([O-])[O-]
- propanoyl-CoA (MNXM1364266; chebi:57392), C24H36N7O17P3S, charge -4, SMILES CCC(=O)SCCNC(=O)CCNC(=O)[C@H](O)C(C)(C)COP(=O)([O-])OP(=O)([O-])OC[C@H]1O[C@@H](N2C=NC3=C2N=CN=C3N)[C@H](O)[C@@H]1OP(=O)([O-])[O-]
- acetate (MNXM26; chebi:30089), C2H3O2, charge -1, SMILES CC(=O)[O-]
EC numbers: 2.8.3.1 (propionate CoA-transferase); 2.8.3.12 (glutaconate CoA-transferase); 2.8.3.18 (succinyl-CoA:acetate CoA-transferase)

The same reaction in each source database:
- KEGG R00928 (acetyl-CoA:propanoate CoA-transferase): Acetyl-CoA + Propanoate <=> Acetate + Propanoyl-CoA
- MetaCyc PROPIONATE-COA-TRANSFERASE-RXN: acetyl-CoA + propanoate <=> acetate + propanoyl-CoA
- Rhea 23520: propanoate + acetyl-CoA = propanoyl-CoA + acetate
- SABIO-RK 170: Acetyl-CoA + Propanoate = Acetate + Propanoyl-CoA
- ModelSEED rxn00677 (Acetyl-CoA:propanoate CoA-transferase; R00928; acetyl-CoA:propanoate CoA-transferase; propionate CoA-transferase; propionate coenzyme A-transferase; propionate-CoA:lactoyl-CoA transferase; propionyl CoA:acetate CoA transferase; propionyl-CoA transferase): Acetyl-CoA + Propionate = Acetate + Propionyl-CoA
